HCMV-US6 inhibition of MHC class I peptide antigen assembly via inhibition of TAP1 ATP-binding (Human-Herpesvirus)
GO-CAM causal activity model. Organism: Homo sapiens, Human herpesvirus 5 strain AD169.
Gene products: TAP1, TAP2, TAPBP, US6

Activities in causal order:
1. molecular adaptor activity, enabled by TAPBP [direct assay: PMID 17947644]
   input: TAP1 [PMID 10636848]
   occurs in: endoplasmic reticulum membrane [PMID 11884415]
   part of: peptide antigen assembly with MHC class I protein complex [PMID 10636848]
   directly positively regulates (+) step 3 (TAP1 ATP binding) [direct assay: PMID 17947644]
2. molecular sequestering activity, enabled by US6 [direct assay: PMID 9175839]
   input: TAP1 [PMID 11157746]
   occurs in: host cell endoplasmic reticulum membrane [PMID 9175839]
   part of: symbiont-mediated suppression of host antigen processing and presentation of peptide antigen via MHC class I [PMID 9175839]
   directly negatively regulates (-) step 3 (TAP1 ATP binding) [direct assay: PMID 9175839]
3. ATP binding, enabled by TAP1 [direct assay: PMID 11133832]
   occurs in: endoplasmic reticulum membrane [PMID 11133832]
   part of: antigen processing and presentation of endogenous peptide antigen via MHC class I [PMID 11133832]
   directly positively regulates (+) step 4 (TAP1 ABC-type peptide antigen transporter activity) [direct assay: PMID 11133832]
4. ABC-type peptide antigen transporter activity, enabled by TAP1 [direct assay: PMID 25377891]
   peptide antigen (located in cytoplasm) => peptide antigen (located in endoplasmic reticulum lumen) [PMID 25377891]
   occurs in: endoplasmic reticulum membrane [PMID 11133832]
   part of: antigen processing and presentation of endogenous peptide antigen via MHC class I [PMID 11133832]
   directly positively regulates (+) step 5 (TAP2 ABC-type peptide antigen transporter activity)
5. ABC-type peptide antigen transporter activity, enabled by TAP2 [direct assay: PMID 25377891]
   peptide antigen (located in cytoplasm) => peptide antigen (located in endoplasmic reticulum lumen) [PMID 25377891]
   occurs in: endoplasmic reticulum membrane [PMID 22638925]
   part of: antigen processing and presentation of endogenous peptide antigen via MHC class I [PMID 8496691]